Ortholog: cytochrome c-type protein NrfB
KEGG ortholog K04013
Symbol: nrfB

Functional classification
KEGG Orthology (KO) > Not Included in Pathway or Brite > Unclassified: metabolism > Energy metabolism

Genes in model organisms
Escherichia coli K-12 MG1655: nrfB

References
Clarke TA et al. Purification and spectropotentiometric characterization of Escherichia coli NrfB, a decaheme homodimer that transfers electrons to the decaheme periplasmic nitrite reductase complex. J Biol Chem 279:41333-9 (2004) doi:10.1074/jbc.M407604200
